MNXR130251: reaction in the MetaNetX namespace

Reaction: Rb(+) [side 1] = Rb(+) [side 2]
Mass and charge balanced. Transport between compartments.
Compounds:
- Rb(+) (MNXM81157; chebi:49847), Rb, charge 1, SMILES [Rb+]

The same reaction in each source database:
- Rhea 78547: Rb(+)(in) = Rb(+)(out)
- SABIO-RK 11098: Rb+ [inside] <=> Rb+ [outside]
